CueR regulon
Pasteurella multocida subsp. multocida str. Pm70, RegPrecise 3

Biological process: Copper resistance
Effector: Copper ion, (Cu+)
Regulator family: MerR
Regulator locus tag: PM1941
Regulog: CueR - Pasteurellales
Regulator type: Transcription factor
Regulation mode: activator (repressor)
Size: 2 genes in 1 operons
Method: comparative genomics reconstruction; positions are relative to the first gene's start codon

Regulated operons:
Operon COG3019-cueO
  Site: ACCTTAACCCTAGGTCAAGCT at -64 (score 5)
  COG3019 (PM1939): putative metal-binding protein
  cueO (PM1938): Multicopper oxidase
